# RHPN2
Organism: Homo sapiens
Identifier: Q8IUC4
Protein name: Rhophilin-2

Regulation collected from pathway and interaction resources:
TGFBR1 (TGF-beta receptor type-1) acts on RHPN2 [HPRD, PhosphoPoint; PMID 15761153]
hsa-miR-146;hsa-miR-146a targets the mRNA of RHPN2 [miRTarBase; PMID 33877886]
hsa-miR-146b-5p targets the mRNA of RHPN2 [miRTarBase; PMID 33877886]
Binding partners, no direction known: KRT18 [HPRD, SPIKE; PMID 12473120, 16189514]; RHOA [HINT, HPRD; PMID 12773565, 34591642, 12221077]; RHOB [HPRD, Lit-BM-17; PMID 12473120]

Intercellular roles and location: intracellular